(GalNAc)1 (GlcNAc)2 (Ser/Thr)1
KEGG glycan G00029

Properties
- Mass: 609.6 (Ser/Thr)
- Composition: (GalNAc)1 (GlcNAc)2 (Ser/Thr)1

Pathways
- Mucin type O-glycan biosynthesis (map00512)
- Metabolic pathways (map01100)

Modules
- O-glycan biosynthesis, mucin type core (M00056)

Comment
- Same as: C04917

Cross-references
- CCSD
- GlyTouCan: G00037MO
- JCGGDB: JCGG-STR022149
